prostaglandin E1 + NADPH + H(+) = prostaglandin F1 + NADP(+)
Rhea reaction RHEA:68612

Left side:
- prostaglandin E1 [prostaglandin E1(1−)]: CHEBI:57397; formula C20H33O5, charge -1; SMILES CCCCC[C@H](O)/C=C/[C@H]1[C@H](O)CC(=O)[C@@H]1CCCCCCC(=O)[O-]
- NADPH [NADPH(4−)]: CHEBI:57783; formula C21H26N7O17P3, charge -4; SMILES NC(=O)C1=CN([C@@H]2O[C@H](COP(=O)([O-])OP(=O)([O-])OC[C@H]3O[C@@H](n4cnc5c(N)ncnc54)[C@H](OP(=O)([O-])[O-])[C@@H]3O)[C@@H](O)[C@H]2O)C=CC1
- H(+) [hydron]: CHEBI:15378; formula H, charge 1; SMILES [H+]
Right side:
- prostaglandin F1 [Prostaglandin F1(1−)]: CHEBI:178049; formula C20H35O5, charge -1; SMILES CCCCC[C@H](O)/C=C/[C@H]1[C@H](O)CC(O)[C@@H]1CCCCCCC(=O)[O-]
- NADP(+) [NADP(3−)]: CHEBI:58349; formula C21H25N7O17P3, charge -3; SMILES NC(=O)c1ccc[n+]([C@@H]2O[C@H](COP(=O)([O-])OP(=O)([O-])OC[C@H]3O[C@@H](n4cnc5c(N)ncnc54)[C@H](OP(=O)([O-])[O-])[C@@H]3O)[C@@H](O)[C@H]2O)c1
Reaction SMILES (left to right): CCCCC[C@H](O)/C=C/[C@H]1[C@H](O)CC(=O)[C@@H]1CCCCCCC(=O)[O-].NC(=O)C1=CN([C@@H]2O[C@H](COP(=O)([O-])OP(=O)([O-])OC[C@H]3O[C@@H](N4C=NC5=C4N=CN=C5N)[C@H](OP(=O)([O-])[O-])[C@@H]3O)[C@@H](O)[C@H]2O)C=CC1.[H+]>>CCCCC[C@H](O)/C=C/[C@H]1[C@H](O)CC(O)[C@@H]1CCCCCCC(=O)[O-].NC(=O)C1=CC=C[N+]([C@@H]2O[C@H](COP(=O)([O-])OP(=O)([O-])OC[C@H]3O[C@@H](N4C=NC5=C4N=CN=C5N)[C@H](OP(=O)([O-])[O-])[C@@H]3O)[C@@H](O)[C@H]2O)=C1
Status: approved, chemically balanced.

Enzymes curated in Swiss-Prot (2 proteins, 2 organisms):
- Homo sapiens (Human): DHRS1, Dehydrogenase/reductase SDR family member 1 (Q96LJ7; physiological direction left-to-right; curator inference; PMID:30031147)
- Mus musculus (Mouse): Dhrs1, Dehydrogenase/reductase SDR family member 1 (Q99L04; physiological direction left-to-right; by similarity)

Literature: PMID:30031147
